MNXR196326: (iso)eugenol O-methyltransferase

Reaction: S-adenosyl-L-homocysteine + O-methyleugenol + H(+) = (S)-S-adenosyl-L-methionine + eugenol
Mass and charge balanced.
Compounds:
- S-adenosyl-L-homocysteine (MNXM1102167; chebi:57856), C14H20N6O5S, charge 0, SMILES NC1=NC=NC2=C1N=CN2[C@@H]1O[C@H](CSCC[C@H]([NH3+])C(=O)[O-])[C@@H](O)[C@H]1O
- O-methyleugenol (MNXM12501; chebi:4918), C11H14O2, charge 0, SMILES C=CCC1=CC=C(OC)C(OC)=C1
- H(+) (MNXM1; mnx:PROTON), H, charge 1, SMILES [H+]
- (S)-S-adenosyl-L-methionine (MNXM1363766; chebi:142094), C15H23N6O5S, charge 1, SMILES C[S@@+](CC[C@H]([NH3+])C(=O)[O-])C[C@H]1O[C@@H](N2C=NC3=C2N=CN=C3N)[C@H](O)[C@@H]1O
- eugenol (MNXM3594; chebi:4917), C10H12O2, charge 0, SMILES C=CCC1=CC(OC)=C(O)C=C1
EC numbers: 2.1.1.146 ((iso)eugenol O-methyltransferase)

The same reaction in each source database:
- SABIO-RK 14974: S-Adenosyl-L-methionine + Eugenol = S-Adenosyl-L-homocysteine + Eugenol methyl ether
